Tyrosine metabolism in Homo sapiens
Subsystem of Recon3D flux-consistent model, a genome-scale metabolic model of Homo sapiens, version 3.01. It holds 93 reactions and 54 genes.

1. Hydrogen Peroxide Synthesis (NADPH Dependent) (H2O2syn), EC 1.6.3.1
   Oxygen + H+ + NADPH => Hydrogen Peroxide + NADP+  (cytosol)
   Genes: DUOX1 or DUOX2 or DUOX1
   Evidence: PMID 15677770, 15972824
   Note: SAB lumped reaction--first O2 goes to superoxide radical, then dismutes to H2O2

2. Tyrosine 3-Monooxygenase (TYR3MO2), EC 1.14.16.2
   Oxygen + 5,6,7,8-Tetrahydrobiopterin + L-Tyrosine => L-Dopa + 4A-Hydroxytetrahydrobiopterin  (cytosol)
   Genes: TH or TH or TH
   Evidence: PMID 10727395, 9920892
   Note: SAB  unlumped form based on PMID 10727395

3. 3-Hydroxy-L-Tyrosine Carboxy-Lyase (3HLYTCL), EC 4.1.1.28
   H+ + L-Dopa => CO2 + Dopamine  (cytosol)
   Genes: DDC

4. 4- (2-Aminoethyl)-1, 2-Benzenediol:Oxygen Oxidoreductase (Deaminating) (Flavin-Containing) (42A12BOOX), EC 1.4.3.6
   H2O + Oxygen + Dopamine => Hydrogen Peroxide + Ammonium + 3,4-Dihydroxyphenylacetaldehyde  (cytosol)
   Genes: MAOB or AOC3 or AOC1 or AOC2 or AOC2 or MAOA
   Evidence: PMID 15035803, 8920635, 9653080

5. 3, 4-Dihydroxyphenylacetaldehyde:NAD+ Oxidoreductase (34DHPLACOX), EC 1.2.1.5
   H2O + NAD+ + 3,4-Dihydroxyphenylacetaldehyde => 2 H+ + NADH + (3,4-Dihydroxyphenyl)Acetate  (cytosol)
   Genes: ALDH3A1 or ALDH3B2 or ALDH1A3 or ALDH3B1
   Evidence: PMID 11306106, 2071588

6. 3, 4-Dihydroxyphenylacetate:Amet O-Methyltransferase (34DHPHAMT), EC 2.1.1.6
   (3,4-Dihydroxyphenyl)Acetate + S-Adenosyl-L-Methionine => H+ + S-Adenosyl-L-Homocysteine + Homovanillate  (cytosol)
   Genes: COMT or COMT
   Evidence: PMID 1847521

7. 3-Methoxy-4-Hydroxyphenylacetaldehyde:NAD+ Oxidoreductase (3M4HDXPAC), EC 1.2.1.5
   H2O + NAD+ + (4-Hydroxy-3-Methoxyphenyl)Acetaldehyde <=> 2 H+ + NADH + Homovanillate  (cytosol)
   Genes: ALDH3A1 or ALDH3B1 or ALDH3B2 or ALDH1A3
   Evidence: PMID 6422947, 9732974

8. 3, 4-Dihydroxyphenylacetaldehyde:NADP+ Oxidoreductase (34DHPLACOX_NADP_), EC 1.2.1.5
   H2O + NADP+ + 3,4-Dihydroxyphenylacetaldehyde <=> 2 H+ + NADPH + (3,4-Dihydroxyphenyl)Acetate  (cytosol)
   Genes: ALDH3B2 or ALDH3B1 or ALDH3A1
   Evidence: PMID 11306106, 2071588

9. 3, 4-Dihydroxyphenylethanol:NADP+ Reductase (34DHPEAR), EC 1.1.1.2
   H+ + NADPH + 3,4-Dihydroxyphenylacetaldehyde => NADP+ + 3,4-Dihydroxyphenylethanol  (cytosol)
   Genes: AKR1A1
   Evidence: PMID 10797558
   Note: 3,4-Dihydroxyphenylacetaldehyde (DOPAL) is oxidized to 3,4-dihydroxyphenylethanol by aldehyde or aldose reductase.

10. Dopamine Beta-Monooxygenase (DOPABMO), EC 1.14.17.1
   Oxygen + H+ + Dopamine + L-Ascorbate => H2O + Norepinephrine + Dehydroascorbide  (cytosol)
   Genes: MOXD1 or DBH

11. 4-[ (1R)-2-Amino-1-Hydroxyethyl]-1, 2-Benzenediol:Oxygen Oxidoreductase (Deaminating) (Flavin-Containing) (41R2A1H12BOOX), EC 1.4.3.4
   H2O + Oxygen + Norepinephrine => Hydrogen Peroxide + Ammonium + 3,4-Dihydroxymandelaldehyde  (cytosol)
   Genes: MAOA or MAOB
   Evidence: PMID 15035803, 8920635, 9653080

12. 3, 4-Dihydroxyphenylethyleneglycol:NAD+ Oxidoreductase (34DHOXPEGOX), EC 1.1.1.1
   H+ + NADH + 3,4-Dihydroxymandelaldehyde <=> NAD+ + 3,4-Dihydroxyphenylethyleneglycol  (cytosol)
   Genes: ADH6 or ADH4 or (ADH1B and ADH1A) or ADH7 or (ADH1C and ADH1A) or ADH5 or ADHFE1 or (ADH1B and ADH1C)
   Evidence: PMID 3466164

13. 3, 4-Dihydroxymandelaldehyde:NAD+ Oxidoreductase (34DHXMANDACOX), EC 1.2.1.5
   H2O + NAD+ + 3,4-Dihydroxymandelaldehyde => 2 H+ + NADH + 3,4-Dihydroxymandelate  (cytosol)
   Genes: ALDH3B1 or ALDH3A1 or ALDH1A3
   Evidence: PMID 10424772, 12616643

14. 3, 4-Dihydroxymandelaldehyde:NADP+ Oxidoreductase (34DHXMANDACOX_NADP_), EC 1.2.1.5
   H2O + NADP+ + 3,4-Dihydroxymandelaldehyde <=> 2 H+ + NADPH + 3,4-Dihydroxymandelate  (cytosol)
   Genes: ALDH3B1 or ALDH3B2
   Evidence: PMID 10424772, 12616643

15. Noradrenaline N-Methyltransferase (NORANMT), EC 2.1.1.28
   S-Adenosyl-L-Methionine + Norepinephrine => H+ + S-Adenosyl-L-Homocysteine + Adrenaline  (cytosol)
   Genes: PNMT

16. 4-[ (1R)-1-Hydroxy-2- (Methylamino)Ethyl]-1, 2-Benzenediol:Oxygen Oxidoreductase (Deaminating) (Flavin-Containing) (41R1H2MAE12BOOX), EC 1.4.3.4
   H2O + Oxygen + Adrenaline => Hydrogen Peroxide + 3,4-Dihydroxymandelaldehyde + Methylammonium  (cytosol)
   Genes: MAOA or MAOB
   Evidence: PMID 15035803, 8920635, 9653080

17. Methylamine Oxidase (MAOX), EC 1.4.3.6
   H2O + Oxygen + Methylammonium => Hydrogen Peroxide + Ammonium + Formaldehyde  (cytosol)
   Genes: AOC3 or AOC1 or AOC2 or AOC2
   Evidence: PMID 11136547, 14715500, 9131641

18. Formaldehyde Dehydrogenase (FALDH), EC 1.2.1.1
   NAD+ + Reduced Glutathione + Formaldehyde <=> H+ + NADH + S-Formylglutathionate  (cytosol)
   Genes: ADH5
   Evidence: PMID 4436331, 8460164

19. S-Formylglutathione Hydralase (SFGTH), EC 3.1.2.12
   H2O + S-Formylglutathionate => H+ + Formate + Reduced Glutathione  (cytosol)
   Genes: ESD
   Evidence: PMID 4436331, 8460164

20. Glutathione Transferase (RE1916C), EC 2.5.1.18
   Reduced Glutathione + L-Dopaquinone <=> 5-S-Glutathionyl-L-Dopa  (cytosol)
   Evidence: PMID 10903891

21. Glutathione Transferase (RE2296C), EC 2.5.1.18
   Reduced Glutathione + Dopamine O-Quinone <=> 5-S-Glutathionyl-Dopamine  (cytosol)
   Evidence: PMID 10903891, 9164836

22. 2, 3-Dihydro-1H-Indole-5, 6-Dione Glutathione Conjugation (DACGST), EC 2.5.1.18
   Reduced Glutathione + 2,3-Dihydro-1H-Indole-5,6-Dione <=> 4-S-Glutathionyl-5,6-Dihydroxyindoline  (cytosol)
   Genes: GSTM2
   Evidence: PMID 24548101

23. RE2130 (RE2130C), EC 2.7.1.68
   Dopamine + Formaldehyde <=> H2O + 6,7-Dihydroxy-1,2,3,4-Tetrahydroisoquinoline  (cytosol)
   Evidence: PMID 8891913

24. S-Adenosyl-L-Methionine:Catechol O-Methyltransferase (SALMCOM2), EC 2.1.1.6
   S-Adenosyl-L-Methionine + Adrenaline => H+ + S-Adenosyl-L-Homocysteine + Metanephrine  (cytosol)
   Genes: COMTD1
   Evidence: PMID 7897657
   Note: copied SAB's original NJ

25. Norepinephrine Sulfotransferase (NRPPHRSULT), EC 2.8.2.1
   3'-Phosphoadenylyl Sulfate + Norepinephrine => H+ + Adenosine 3,5-Bismonophosphate + Sulfate Derivative Of Norepinephrine  (cytosol)
   Genes: SULT1A3 or SULT1A3 or SULT1A3
   Evidence: PMID 11535246, 15293241
   Note: RS/TV (6/14/05)

26. S-Adenosyl-L-Methionine:Catechol O-Methyltransferase (SALMCOM), EC 2.1.1.6
   S-Adenosyl-L-Methionine + Norepinephrine => H+ + S-Adenosyl-L-Homocysteine + L-Normetanephrine  (cytosol)
   Genes: COMT or COMTD1 or COMT

27. Monoamine Oxidase (L-Normetanephrine) (MAOLNOR), EC 1.4.3.4
   H2O + Oxygen + L-Normetanephrine => Hydrogen Peroxide + Ammonium + 3-Methoxy-4-Hydroxyphenylglycolaldehyde  (cytosol)
   Genes: MAOA or MAOB
   Evidence: PMID 15035803, 8920635, 9653080

28. 3-Methoxy-4-Hydroxyphenylglycolaldehyde:NAD+ Oxidoreductase (3MOX4HOXPGALDOX), EC 1.2.1.5
   H2O + NAD+ + 3-Methoxy-4-Hydroxyphenylglycolaldehyde => 2 H+ + NADH + 3-Methoxy-4-Hydroxymandelate  (cytosol)
   Genes: ALDH3B2 or ALDH1A3 or ALDH3B1 or ALDH3A1

29. 3-Methoxy-4-Hydroxyphenylglycolaldehyde:NADP+ Oxidoreductase (3MOX4HOXPGALDOX_NADP_), EC 1.2.1.5
   H2O + NADP+ + 3-Methoxy-4-Hydroxyphenylglycolaldehyde <=> 2 H+ + NADPH + 3-Methoxy-4-Hydroxymandelate  (cytosol)
   Genes: ALDH3B2 or ALDH1A3 or ALDH3B1 or ALDH3A1

30. Dopamine:Amet O-Methyltransferase (DOPAMT), EC 2.1.1.6
   S-Adenosyl-L-Methionine + Dopamine => H+ + S-Adenosyl-L-Homocysteine + 3-Methoxytyramine  (cytosol)
   Genes: COMT or COMT
   Evidence: PMID 1847521

31. 3-Methoxytyramine:Oxygen Oxidoreductase (Deaminating) (3MOXTYROX), EC 1.4.3.4
   H2O + Oxygen + 3-Methoxytyramine => Hydrogen Peroxide + Ammonium + (4-Hydroxy-3-Methoxyphenyl)Acetaldehyde  (cytosol)
   Genes: MAOA or MAOB
   Evidence: PMID 10867119

32. RE1925 (RE1925C)
   3-Methoxytyramine + Acetaldehyde <=> H2O + N-Methylsalsolinol  (cytosol)
   Evidence: PMID 10556560, 8891913

33. Dopamine Sulfotransferase (DOPASULT), EC 2.8.2.1
   3'-Phosphoadenylyl Sulfate + Dopamine => H+ + Adenosine 3,5-Bismonophosphate + Dopamine 3-O-Sulfate  (cytosol)
   Genes: SULT1A2 or SULT1A1 or SULT1A2 or SULT1A3 or SULT1A1 or SULT1A3 or SULT1A1 or SULT1A1 or SULT1A3 or SULT1A1
   Evidence: PMID 11535246, 15293241
   Note: RS/TV (6/14/2005)

34. RE1918 (RE1918C)
   Dopamine + Acetaldehyde <=> H2O + (-)-Salsolinol  (cytosol)
   Evidence: PMID 10556560, 8891913

35. Catechol O-Methyltransferase (RE1923C), EC 2.1.1.6
   S-Adenosyl-L-Methionine + (-)-Salsolinol => H+ + S-Adenosyl-L-Homocysteine + N-Methylsalsolinol  (cytosol)
   Evidence: PMID 10556560, 8891913

36. RE1919 (RE1919C)
   Pyruvate + Dopamine <=> H2O + Salsolinol 1-Carboxylate  (cytosol)
   Evidence: PMID 10556560, 8891914

37. Aromatic-L-Amino-Acid Decarboxylase (RE1921C), EC 4.1.1.28
   Salsolinol 1-Carboxylate <=> 2 H+ + CO2 + 1,2-Dehydrosalsolinol  (cytosol)
   Evidence: PMID 10556560, 8891913

38. Peroxidase (RE3095C), EC 1.11.1.7
   Hydrogen Peroxide + Dopamine => 2 H2O + Dopamine O-Quinone  (cytosol)
   Genes: TPO or PRDX6
   Evidence: PMID 9164836

39. Dopamine-O-Quinone Oxidase (DOPAOQNOX)
   Hydrogen Peroxide + Dopamine O-Quinone => H2O + 6-Hydroxydopamine-Quinone  (cytosol)
   Evidence: PMID 10563835
   Note: Spontaneous reaction. 6-hydroxydopamine, an oxidized dopamine derivative, can cause selective destruction of peripheral catecholaminergic nerve endings

40. Dopamine O-Quinone Cyclization (DOPACCL)
   Dopamine O-Quinone => H+ + Leukoaminochrome  (cytosol)
   Evidence: PMID 24548101
   Note: Spontaneous. SS fixed the mass and charge imbalance, by adding a proton to the product side.

41. Leukoaminochrome Autoxidation (LACROX)
   Oxygen + Leukoaminochrome => Hydrogen Peroxide + 2,3-Dihydro-1H-Indole-5,6-Dione  (cytosol)
   Evidence: PMID 22966478
   Note: Spontaneous. Autoxidation.

42. Dt-Diaphorase: NADP Quinone Oxireductase (NADPQNOXR)
   H+ + NADPH + 2,3-Dihydro-1H-Indole-5,6-Dione => NADP+ + Leukoaminochrome  (cytosol)
   Genes: NQO1
   Evidence: PMID 22966478
   Note: DT-diaphorase is present in DN, two electron reduction.

43. Dt-Diaphorase: NAD Quinone Oxireductase (NADQNOXR)
   H+ + NADH + 2,3-Dihydro-1H-Indole-5,6-Dione => NAD+ + Leukoaminochrome  (cytosol)
   Genes: NQO1
   Evidence: PMID 22966478
   Note: DT-diaphorase is present in DN, two electron reduction.

44. 2, 3-Dihydro-1H-Indole-5, 6-Dione Tautomerization (DACT)
   2,3-Dihydro-1H-Indole-5,6-Dione <=> Dopaminochrome  (cytosol)
   Note: Spontaneous. Dopaminochrome undergoes rearrangement to 5,6-dihydroxyindole. K = 0.16 +/- 0.02 min-1 The influence of pH seems to be relevant for the rearrangement reaction. The accumula-

45. Tyrosinase: 5, 6-Dihydroxyindole Oxygen Oxidoreductase (TYRDHINDOX), EC 1.14.18.1
   Oxygen + 2 Dopaminochrome => 2 H2O + 2 Indole-5,6-Quinone  (cytosol)
   Genes: TYR
   Evidence: PMID 24548101

46. Dopamine-O-Quinone Cysteine Addition (DOPAOQCYS)
   L-Cysteine + Dopamine O-Quinone => 5-S-Cysteinyldopamine  (cytosol)
   Evidence: PMID 9952424
   Note: Spontaneous. DA quinone, which readily participates in nucleophilic addition reactions with sulf hydryl groups on free cysteine, glutathione, or cysteine found in protein.

47. Dopamine 4-O-Sulfotransferase (DOPASULT4), EC 2.8.2.1
   3'-Phosphoadenylyl Sulfate + Dopamine => H+ + Adenosine 3,5-Bismonophosphate + Dopamine 4-O-Sulphate  (cytosol)
   Genes: SULT1A1 or SULT1A3 or SULT1A1 or SULT1A3 or SULT1A1 or SULT1A1 or SULT1A3 or SULT1A1
   Evidence: PMID 23683503
   Note: Dopamine and its metabolites can undergo O-sulfatation before excretion. O-sulfatation occur in both CNS and periphery. Sulfate formation is catalyzed by phenolsulfotransferases (PSTs). For dopamine the most suitable enzymes would be SULT1A1 and SULT1A3.

48. Dopamine 4-O-Glucuronidation (UDPG4DOPA), EC 2.4.1.17
   Dopamine + Uridine-5'-Diphosphate-Glucuronate => H+ + Uridine Diphosphate + Dopamine-4-O-Glucuronide  (cytosol)
   Genes: (CHPF and CHSY1) or CHSY3 or CSGALNACT2 or CSGALNACT1
   Evidence: PMID 19116261
   Note: Dopamine and its metabolites can undergo O-glucuronides before excretion. O-glucuronides occur in both CNS and periphery. Dopamine-4-O-glucuronide and Dopamine-3-O-glucuronide are formed in almost equal amounts. Glucuronidation is performed by ER-bound uridine diphosphoglucoronosyltransferases (UGTS)

49. Dopamine 3-O-Glucuronidation (UDPG3DOPA), EC 2.4.1.17
   Dopamine + Uridine-5'-Diphosphate-Glucuronate => H+ + Uridine Diphosphate + Dopamine-3-O-Glucuronide  (cytosol)
   Genes: (CHPF and CHSY1) or CHSY3 or CSGALNACT2 or CSGALNACT1
   Evidence: PMID 23683503
   Note: Dopamine and its metabolites can undergo O-glucuronides before excretion. O-glucuronides occur in both CNS and periphery. Dopamine-4-O-glucuronide and Dopamine-3-O-glucuronide are formed in almost equal amounts. Glucuronidation is performed by ER-bound uridine diphosphoglucoronosyltransferases (UGTS)

50. Tyrosinase: Dopamine Oxidation (TYRDOPOX), EC 1.14.18.1
   Oxygen + 2 Dopamine => 2 H2O + 2 Dopamine O-Quinone  (cytosol)
   Genes: TYR
   Evidence: PMID 10563835
   Note: Two electron oxidation of dopamine by tyrosinase

51. Tyrosine:Dopa Oxidase (Dopaquinone Producing 2) (TYRDOPO3), EC 1.14.18.1
   Oxygen + 2 L-Dopa => 2 H2O + 2 L-Dopaquinone  (cytosol)
   Genes: TYR
   Evidence: PMID 5294951

52. Dopaquinone Isomerase 1 (DOPAQNISO1), EC 2.4.1.130
   L-Dopaquinone <=> H+ + 2-Carboxy-2,3-Dihydro-5,6-Dihydroxyindole  (cytosol)
   Evidence: PMID 5294951

53. L-Dopachrome Isomerase 1 (DOPACHRMISO), EC 1.14.18.1
   Oxygen + 2 2-Carboxy-2,3-Dihydro-5,6-Dihydroxyindole => 2 H2O + 2 L-Dopachromate  (cytosol)
   Genes: TYR
   Evidence: PMID 5294951

54. Dopachrome Tautomerase (DCT), EC 5.3.3.12
   L-Dopachromate <=> 5,6-Dihydroxyindole-2-Carboxylate  (cytosol)
   Genes: DCT
   Evidence: PMID 8148378
   Note: ISOMERASE SAB added EC and adjusted compounds for balance

55. Tyrosinase (TYRASE)
   5,6-Dihydroxyindole-2-Carboxylate => Melanin  (cytosol)
   Genes: TYRP1
   Evidence: PMID 9434945
   Note: SAB This reaction is probably supposed to be a polymerization, but the details are not known.

56. Tyrosinase (RE3201C), EC 1.14.18.1
   Oxygen + 5,6-Dihydroxyindole-2-Carboxylate => Hydrogen Peroxide + 5,6-Indolequinone-2-Carboxylate  (cytosol)
   Evidence: PMID 11171088

57. RE3198 (RE3198C)
   H+ + NADH + L-Dopachromate <=> NAD+ + 2-Carboxy-2,3-Dihydro-5,6-Dihydroxyindole  (cytosol)
   Evidence: PMID 11744399

58. L-Dopachrome Decarboxylation (DOPACHRMDC)
   H+ + L-Dopachromate => CO2 + Dopaminochrome  (cytosol)
   Evidence: PMID 23683503
   Note: Spontaneous. SS fixed the mass and charge imbalance, by adding a proton to the product side.

59. RE1915C, EC 1.1.1.184
   L-Cysteine + L-Dopaquinone <=> 5-S-Cysteinyldopa  (cytosol)
   Evidence: PMID 8819121, 8931873

60. Catechol O-Methyltransferase (RE2122C), EC 2.1.1.6
   S-Adenosyl-L-Methionine + L-Dopa => H+ + S-Adenosyl-L-Homocysteine + 3-O-Methyldopa  (cytosol)
   Evidence: PMID 12075857

61. Formation of Vanilpyruvic Acid from Vanilalanine (VANILPYRc), EC 2.6.1.2
   2-Oxoglutarate + 3-O-Methyldopa <=> L-Glutamate + Vanilpyruvic Acid  (cytosol)
   Genes: GPT or GPT2
   Note: Aromatic l-aminoacid decarboxylase (AADC) deficiency is a neurotransmitter defect leading to a combined deficiency of catecholamines and serotonin. Patients are usually detected in infancy due to developmental delay, hypotonia, and extrapyramidal movements. Diagnosis is based on an abnormal neurotransmitter metabolite profile in CSF and reduced AADC activity in plasma. An elevation of vanillactic acid (VLA) has been described as the only abnormality detected in organic acid analysis (OA) of urine. We report a patient who presented in the neonatal period with lethargy, hypotonia, metabolic acid

62. Tyrosine Transaminase (TYRTA), EC 2.6.1.5
   2-Oxoglutarate + L-Tyrosine <=> 3-(4-Hydroxyphenyl)Pyruvate + L-Glutamate  (cytosol)
   Genes: GOT1 or TAT

63. 4-Hydroxyphenylpyruvate:Oxygen Oxidoreductase (34HPPOR), EC 1.13.11.27
   Oxygen + 3-(4-Hydroxyphenyl)Pyruvate => CO2 + Homogentisate  (cytosol)
   Genes: HPD

64. Homogentisate:Oxygen 1, 2-Oxidoreductase (Decyclizing) (HGNTOR), EC 1.13.11.5
   Oxygen + Homogentisate => H+ + 4-Maleylacetoacetate  (cytosol)
   Genes: HGD

65. Maleylacetoacetate Isomerase (MACACI), EC 5.2.1.2
   4-Maleylacetoacetate => 4-Fumarylacetoacetate  (cytosol)
   Genes: GSTZ1 or GSTZ1 or GSTZ1
   Evidence: PMID 10373324

66. Fumarylacetoacetase (FUMAC), EC 3.7.1.2
   H2O + 4-Fumarylacetoacetate => H+ + Acetoacetate + Fumarate  (cytosol)
   Genes: FAH

67. Alternative Route for Formation of Succinylacetone, from Fumarylacetoacetate (SUCACETATc)
   H+ + NADH + 4-Fumarylacetoacetate => NAD+ + Succinyl-Acetoacetate  (cytosol)
   Evidence: PMID 270706, 8790725, 12052898, 16448836, 7246125, 8776026
   Note: Succinylacetone (III, cf. Fig. 1) is not known to occur as an intermediate in any metabolic pathway. Two structurally related compounds, maleylacetoacetate (IV) and fumarylacetoacetate (V), occur as intermediates in the normal degradation of tyrosine. If these compounds were reduced in vivo, succinylacetoacetate (VI) would be formed. The accumulation of metabolites of maleylacetoacetate or fumarylacetoacetate would imply a low activity for one or both enzymes involved in the metabolism of these compounds-i.e., maleylacetoacetate isomerase (4-maleylacetoacetate cistrans-isomerase, EC 5.2.1.2) a

68. Alternative Route for Formation of Succinylacetone, from Succinyl-Acetoacetate (SUCACETOc)
   H+ + Succinyl-Acetoacetate => CO2 + Succinylacetone  (cytosol)
   Evidence: PMID 270706, 8790725, 12052898, 16448836, 7246125, 8776026
   Note: one proton added to reactant side for mass and charge balancing. Succinylacetone and succinylacetoacetate presumably originate from maleylacetoacetate or fumarylacetoacetate, or both, and their accumulation indicates a block at the fumarylacetoacetase (EC 3.7.1.2) step in the degradation of tyrosine. We suggest that the severe liver and kidney damage in hereditary tyrosinemia may be due to the accumulation of these tyrosine metabolites and that the primary enzyme defect in hereditary tyrosinemia may be decreased activity of fumarylacetoacetase.

69. Alternative Route for Formation of Succinylacetone, from Maleylacetoacetate (SUCACETATALTc)
   H+ + NADH + 4-Maleylacetoacetate => NAD+ + Succinyl-Acetoacetate  (cytosol)
   Evidence: PMID 270706, 8790725, 12052898, 16448836, 7246125, 8776026
   Note: Succinylacetone (III, cf. Fig. 1) is not known to occur as an intermediate in any metabolic pathway. Two structurally related compounds, maleylacetoacetate (IV) and fumarylacetoacetate (V), occur as intermediates in the normal degradation of tyrosine. If these compounds were reduced in vivo, succinylacetoacetate (VI) would be formed. The accumulation of metabolites of maleylacetoacetate or fumarylacetoacetate would imply a low activity for one or both enzymes involved in the metabolism of these compounds-i.e., maleylacetoacetate isomerase (4-maleylacetoacetate cistrans-isomerase, EC 5.2.1.2) a

70. HMR 4702 (HMR_4702), EC 4.1.1.-
   Oxygen + NADPH + Homogentisate => H2O + NADP+ + CO2 + Gentisate Aldehyde  (cytosol)

71. Formation of Vanil-Lactate (VANILLACc)
   H+ + NADH + Vanilpyruvic Acid <=> NAD+ + Vanil-Lactate  (cytosol)
   Note: Aromatic l-aminoacid decarboxylase (AADC) deficiency is a neurotransmitter defect leading to a combined deficiency of catecholamines and serotonin. Patients are usually detected in infancy due to developmental delay, hypotonia, and extrapyramidal movements. Diagnosis is based on an abnormal neurotransmitter metabolite profile in CSF and reduced AADC activity in plasma. An elevation of vanillactic acid (VLA) has been described as the only abnormality detected in organic acid analysis (OA) of urine. We report a patient who presented in the neonatal period with lethargy, hypotonia, metabolic acid

72. L-Tyrosine Carboxy-Lyase (TYRCBOX), EC 4.1.1.28
   H+ + L-Tyrosine => CO2 + Tyramine  (cytosol)
   Genes: DDC
   Evidence: PMID 6131938
   Note: SAB  KEGG also says EC 4.1.1.28

73. Tyramine Sulfotransferase (TYMSULT), EC 2.8.2.1
   3'-Phosphoadenylyl Sulfate + Tyramine => H+ + Adenosine 3,5-Bismonophosphate + Tyramine O-Sulfate  (cytosol)
   Genes: SULT1A3 or SULT1A3 or SULT1A1 or SULT1A1 or SULT1A1 or SULT1A3 or SULT1A1 or SULT1A1
   Evidence: PMID 11535246, 15293241
   Note: TV/RS (6/14/05)

74. Tyramine:Oxygen Oxidoreductase (Deaminating) (Flavin-Containing) (Cytosol) (TYROXDAc), EC 1.4.3.6
   H2O + Oxygen + Tyramine => Hydrogen Peroxide + Ammonium + (4-Hydroxyphenyl)Acetaldehyde  (cytosol)
   Genes: MAOA or MAOB
   Evidence: PMID 11336106, 14697899, 8255365
   Note: SAB also 1.4.3.4

75. 4-Hydroxyphenylacetaldehyde:NADP+ Oxidoreductase (4HOXPACDOX_NADP_), EC 1.2.1.5
   H2O + NADP+ + (4-Hydroxyphenyl)Acetaldehyde <=> 2 H+ + NADPH + 4-Hydroxyphenylacetate  (cytosol)
   Genes: ALDH3B2 or ALDH1A3 or ALDH3B1 or ALDH3A1
   Evidence: PMID 3753983

76. Formation of Dopamine (DOPAc)
   Oxygen + H+ + NADPH + Tyramine => H2O + NADP+ + Dopamine  (cytosol)
   Evidence: PMID 23683503
   Note: Tyramine produces dopamine via alterantive dopamine biosynthesis pathway, via CYP2D catalysis

77. Tyrosine:Dopa Oxidase (TYRDOPO), EC 1.14.18.1
   Oxygen + 2 L-Tyrosine => 2 L-Dopa  (cytosol)
   Genes: TYR
   Evidence: PMID 5294951

78. Tyrosine Transaminase, Mitochondrial (TYRTAm), EC 2.6.1.5
   2-Oxoglutarate + L-Tyrosine <=> 3-(4-Hydroxyphenyl)Pyruvate + L-Glutamate  (mitochondrion)
   Genes: TAT or GOT2
   Evidence: PMID 1973834

79. Steryl-Sulfatase (RE0916C), EC 3.1.6.2
   H2O + 3,5-Diiodo-L-Thyronine 4-O-Sulfate <=> H+ + Sulfate + 3,5-Diiodo-L-Thyronine  (cytosol)
   Evidence: PMID 11861502, 2765556, 3988241, 7263841, 8767510

80. Steryl-Sulfatase (RE0908C), EC 3.1.6.2
   H2O + 3,3-Diiodo-L-Thyronine 4-O-Sulfate <=> H+ + Sulfate + 3,3-Diiodo-L-Thyronine  (cytosol)
   Evidence: PMID 11861502, 2765556, 3988241, 7263841, 8767510

81. RE0912 (RE0912C), EC 3.1.2.2
   3'-Phosphoadenylyl Sulfate + 3,3-Diiodo-L-Thyronine => H+ + Adenosine 3,5-Bismonophosphate + 3,3-Diiodo-L-Thyronine 4-O-Sulfate  (cytosol)
   Genes: SULT4A1 or SULT1A3
   Evidence: PMID 10199779, 11397879, 12039030, 8767510, 9463486

82. Steryl-Sulfatase (RE0918C), EC 3.1.6.2
   H2O + 3-Monoiodo-L-Thyronine 4-O-Sulfate <=> H+ + Sulfate + 3-Monoiodo-L-Thyronine  (cytosol)
   Evidence: PMID 11861502, 2765556, 3988241, 7263841, 8767510

83. Formation of Tyraminium (TYMc)
   Oxygen + H+ + NADPH + 2-Phenylethanaminium => H2O + NADP+ + Tyramine  (cytosol)
   Evidence: PMID 23683503
   Note: Phenylethylamine produces tyramine via alterantive dopamine biosysnthesis pathway

84. Acetylation of Tyrosine (ACTYRm), EC 2.3.1.1
   Acetyl Coenzyme A + L-Tyrosine => H+ + CoA + N-Acetyl-Tyrosine  (mitochondrion)
   Evidence: PMID 7705801, 2507878, 11005799
   Note: N-acetyl-tyrosine is a urinary biomarker for IEMs

85. Acetylation of 3-Methoxy-Tyrosine (NACVANALAm)
   Acetyl Coenzyme A + 3-O-Methyldopa => H+ + CoA + N-Acetylvanilalanine  (mitochondrion)
   Note: Aromatic l-aminoacid decarboxylase (AADC) deficiency is a neurotransmitter defect leading to a combined deficiency of catecholamines and serotonin. Patients are usually detected in infancy due to developmental delay, hypotonia, and extrapyramidal movements. Diagnosis is based on an abnormal neurotransmitter metabolite profile in CSF and reduced AADC activity in plasma. An elevation of vanillactic acid (VLA) has been described as the only abnormality detected in organic acid analysis (OA) of urine. We report a patient who presented in the neonatal period with lethargy, hypotonia, metabolic acid

86. Gamma-Glutamyltransferase (GGTe_1), EC 2.3.2.2
   H2O + 5-S-Glutathionyl-L-Dopa <=> L-Glutamate + 5-S-Cysteinylglycine Dopa  (extracellular space)
   Genes: GGT5
   Evidence: PMID 9195564
   Note: This reaction is catalyzed by gamma-glutamyl transpeptidase and N-acetyltransferase.

87. Cysteinylglycine Dipeptidase (CYSGLYPTASEe_1)
   H2O + 5-S-Cysteinylglycine Dopa => Glycine + 5-S-Cysteinyldopa  (extracellular space)
   Evidence: PMID 9195564
   Note: No evidence, from the papers it says that it is the n-acetylransferase catalysing this reaction, but it is not possible. The dipeptidase is a high probable choice.

88. Iodide:Hydrogen-Peroxide Oxidoreductase 2 (IDHPOXOX2b), EC 1.11.1.8
   3-Iodo-L-Tyrosine + Iodine => H+ + Iodide + 3,5-Diiodo-L-Tyrosine  (cytosol)
   Genes: TPO or TPO or TPO or TPO or TPO
   Evidence: PMID 2997169
   Note: SAB H + I instead of HI

89. Iodide:Hydrogen-Peroxide Oxidoreductase 3 (IDHPOXOX3), EC 1.11.1.8
   Hydrogen Peroxide + 3-Iodo-L-Tyrosine + 3,5-Diiodo-L-Tyrosine => 2 H2O + 2-Aminoacrylic Acid + 3,3,5-Triiodo-L-Thyronine  (cytosol)
   Genes: TPO or TPO or TPO or TPO or TPO
   Evidence: PMID 2997169, 3153466, 3475693

90. Triiodothyronine Sulfotransferase (TRIODTHYSULT), EC 2.8.2.1
   3'-Phosphoadenylyl Sulfate + 3,3,5-Triiodo-L-Thyronine => H+ + Adenosine 3,5-Bismonophosphate + Triiodothyronine Sulfate  (cytosol)
   Genes: SULT1A1 or SULT1A1 or SULT1A1 or SULT1A1 or SULT1A1 or SULT1A3
   Evidence: PMID 11535246, 15293241
   Note: RS/TV (6/14/05)

91. Iodide:Hydrogen-Peroxide Oxidoreductase 4 (IDHPOXOX4), EC 1.11.1.8
   Hydrogen Peroxide + 2 3,5-Diiodo-L-Tyrosine => 2 H2O + 2-Aminoacrylic Acid + L-Thyroxine  (cytosol)
   Genes: TPO or TPO or TPO or TPO or TPO
   Evidence: PMID 2997169, 3153466, 3475693

92. Thyroid Peroxidase (THYPX), EC 1.11.1.7
   Hydrogen Peroxide + 2 H+ + 2 Iodide => 2 H2O + Iodine  (cytosol)
   Genes: TPO or TPO or TPO or TPO or TPO
   Evidence: PMID 3153466, 3475693

93. Iodide:Hydrogen-Peroxide Oxidoreductase (IDHPOXOXb), EC 1.11.1.8
   Iodine + L-Tyrosine => H+ + Iodide + 3-Iodo-L-Tyrosine  (cytosol)
   Genes: TPO or TPO or TPO or TPO or TPO
   Evidence: PMID 2997169, 3153466, 3475693
   Note: SAB different because now HI = H + I due to pKa of -10

Genes: ADH6, ADH4, ADH1B, ADH1A, ADH7, ADH1C, ADH5, ADHFE1, COMT, ALDH3A1, ALDH3B2, ALDH1A3, ALDH3B1, HPD, DDC, MAOA, MAOB, AOC3, AOC1, AOC2, DCT, MOXD1, DBH, TYR, SULT1A2, SULT1A1, SULT1A3, FAH, DUOX1, DUOX2, HGD, TPO, GSTZ1, PNMT, COMTD1, ESD, TH, TYRP1, TAT, GOT2, SULT4A1, PRDX6, GOT1, GPT, GPT2, CHPF, CHSY1, CHSY3, CSGALNACT2, CSGALNACT1, AKR1A1, GGT5, NQO1, GSTM2